Candidate Homo sapiens genes, from OCR of the figure and alias matching: GSK3B, CGA, SFN, ERG, SIRT1, SIRT3

Caption: Protective effects of small-molecule natural products on OS in CKD. Osthole and SAA enhance the activation of the Akt/Nrf2/HO-1 signaling pathway with suppression of NF-kB and TGFβ1, consequently attenuating OS, inflammation, and fibrosis. OB induces the phosphorylation of GSK3β, which inhibits Fyn-mediated Nrf2 nuclear export, and activates the transcription of Nrf2-driven antioxidant genes. Expression of SIRT1, which inhibits NF-kB activity, and the activation of Nrf2 are enhanced by aucubin, melatonin, and RSV, which also upregulates SIRT3, resulting in amelioration of kidney injury. Dioscin upregulates SIRT3 level, promotes Nrf2, and suppresses Keap1 expression, resulting in inhibition of inflammation, lipid metabolism, OS, and kidney fibrosis. PD increases the CKIP-1 expression level and promotes the interaction of CKIP-1 with Nrf2, consequently activating the Nrf2-ARE antioxidative pathway. Allicin, AST, curcumin, EASM, EGCG, ILQ, and PQQ attenuate OS via the Nrf2/HO-1 signaling pathway with inhibition of Keap1, and they also reduce TGFβ-mediated fibrosis and NF-kB-induced inflammation. In the cases of an anti-fibrotic effect of apigenin, ASD, baicalein, BA, CGA, CTS, ERG, OL, and SFN, AMP, antroq, artemisinin, berbeine, calycosin, SA, SIN, and TRIG, they are mediated not only by upregulation of the Nrf2/HO-1 antioxidant signaling pathway and downregulation of NF-kB-induced inflammation, but also via TGFβ suppression. Treatments with citral, NGR1, OA, SAL, and silibinin have potency for anti-apoptotic effects with regulation of Bcl2/Bax and caspase3. The decrease in the NLRP3 inflammasome was also observed in treatments with baicalein, EGCG, and OL. L-mimosine activates HIF1α, which upregulates renoprotective HIF target genes, such as VEGF, HO-1, and GLUT1, and decreases fibrosis markers. AMP, ampelopsin; Antroq, antroquinonol; ASD, akebia saponin D; AST, astaxanthin; BA, betulinic acid; CGA, chlorogenic acid; CTS, cryptotanshinone; EASM, ethyl acetate extract of Salvia miltiorrhiza; EGCG, Epigallocatechin gallate; ERG, ergone; GSK3β, glycogen synthase kinase 3β; HIFα, hypoxia-inducible factor α; ILQ, isoliquiritin; NGR1, notoginsenoside R1; OA, oleanolic acid; OB, obacunone; OL, oleuropein; PD, polydatin; PQQ, pyrroloquinoline quinone; RSV, resveratrol; SA, sinapic acid; SAA, salvianolic acid A; SAL, salidroside; SFN, sulforaphane; SIN, sinomenine; TRIG, trigonelline.
Paper: Pharmacotherapy against Oxidative Stress in Chronic Kidney Disease: Promising Small Molecule Natural Products Targeting Nrf2-HO-1 Signaling. Md Jamal Uddin, et al. Antioxidants (Basel). 2021 Feb;10(2):258. PMC7915495, Figure 3
Pathway figure: Protective effects of small-molecule natural products on OS in CKD
